Organism: Acinetobacter baumannii (strain AB307-0294)

Sub-pathway: L-glutamate and succinate from L-arginine
Step 2 of 5: N-succinylarginine dihydrolase, gene astB (ABBFA_000380), UniProt B7GVV0, EC 3.5.3.23
  N(2)-succinyl-L-arginine + 2 H2O + 2 H(+) = N(2)-succinyl-L-ornithine + 2 NH4(+) + CO2 [RHEA:19533]
  Evidence for the pathway: by sequence model
Step 5 of 5: Succinylglutamate desuccinylase, gene astE (ABBFA_000381), UniProt B7GVV1, EC 3.5.1.96
  N-succinyl-L-glutamate + H2O = L-glutamate + succinate [RHEA:15169]
  Cofactors: Zn(2+)
  Function: Transforms N(2)-succinylglutamate into succinate and glutamate.
  Evidence for the pathway: by sequence model

Pathway: L-arginine degradation via AST pathway (amino-acid degradation) in Acinetobacter baumannii (strain AB307-0294).
